MNXR167280: reaction in the MetaNetX namespace

Reaction: (9Z)-octadecenoyl-CoA (MNXM1364155) + 1-octadecanoyl-sn-glycero-3-phosphate (MNXM734212) = 1-octadecanoyl-2-(9Z-octadecenoyl)-sn-glycero-3-phosphate (MNXM66635) + CoA (MNXM727276)
Mass and charge balanced.
Compounds:
- (9Z)-octadecenoyl-CoA (MNXM1364155; chebi:57387), C39H64N7O17P3S, charge -4, SMILES CCCCCCCC/C=C\CCCCCCCC(=O)SCCNC(=O)CCNC(=O)[C@H](O)C(C)(C)COP(=O)([O-])OP(=O)([O-])OC[C@H]1O[C@@H](N2C=NC3=C2N=CN=C3N)[C@H](O)[C@@H]1OP(=O)([O-])[O-]
- 1-octadecanoyl-sn-glycero-3-phosphate (MNXM734212; chebi:74565), C21H41O7P, charge -2, SMILES CCCCCCCCCCCCCCCCCC(=O)OC[C@@H](O)COP(=O)([O-])[O-]
- 1-octadecanoyl-2-(9Z-octadecenoyl)-sn-glycero-3-phosphate (MNXM66635; chebi:74560), C39H73O8P, charge -2, SMILES CCCCCCCC/C=C\CCCCCCCC(=O)O[C@H](COC(=O)CCCCCCCCCCCCCCCCC)COP(=O)([O-])[O-]
- CoA (MNXM727276; chebi:57287), C21H32N7O16P3S, charge -4, SMILES CC(C)(COP(=O)([O-])OP(=O)([O-])OC[C@H]1O[C@@H](N2C=NC3=C2N=CN=C3N)[C@H](O)[C@@H]1OP(=O)([O-])[O-])[C@@H](O)C(=O)NCCC(=O)NCCS

The same reaction in each source database:
- Rhea 37163: 1-octadecanoyl-sn-glycero-3-phosphate + (9Z)-octadecenoyl-CoA = 1-octadecanoyl-2-(9Z-octadecenoyl)-sn-glycero-3-phosphate + CoA
